Automatic matches of the figure's words to Homo sapiens gene names (unchecked): PANX1, MPO, GLS

Caption: Metabolic pathways involved in NETosis. Various metabolic routes have been implicated in the release of NETs. Glycolysis is an essential metabolic pathway for NADPH oxidase-dependent and -independent NETosis triggered by various stimuli. Pentose phosphate pathway has also been shown to participate in classical NETosis, by providing the NADPH necessary to produce reactive oxygen species (ROS) by the NADPH oxidase complex. Other metabolic pathways associated with mitochondrial activity also appear to be partially involved in NET formation, including hydrolysis of glutamine by glutaminase (GLS) and subsequent anaplerotic reactions to form α-ketoglutarate (α-KG) that enters the tricarboxylic acid (TCA) cycle, and β-oxidation of fatty acids to supply acetyl-coenzyme A (CoA) to the TCA cycle. In addition, the adenosine triphosphate (ATP) synthesized in mitochondria as a product of oxidative phosphorylation (OXPHOS) would be released into the extracellular space through pannexin 1 (Panx1) channels and would enhance NET formation through purinergic signaling mechanisms dependent on P2X1 receptors.
Paper: Role of Cellular Metabolism in the Formation of Neutrophil Extracellular Traps in Airway Diseases. Gabriel Morán, et al. Front Immunol. 2022;13:850416. PMC9039247, F2
Pathway figure: Cellular Metabolism in the Formation of Neutrophil Extracellular Traps in Airway Diseases
